Operon: talB
Species: Escherichia coli K-12 MG1655
Database: RegulonDB 14.5
Location: 8238-9191, forward strand
Promoter sequences: the transcription start is the capital letter

Genes in order:
1. talB (b0008): transaldolase B

Transcription units:
- talB, from promoter talBp, start -47 from talB, sequence cctggcgataaccgtcttgtcggcggttgcgctgacgttgcgtcgtgatatcatcagggcAgaccggttacatccccctaa; ends at a mapped terminator. Weak evidence, PMID 7592346, 23274360.
